Regulator: PEG3 (paternally expressed 3)
Species: Homo sapiens
Database: CollecTRI2
Regulator class: DNA-binding transcription factor
Content: signed links from curated resources and from text mining of abstracts (ExTRI2); counts in brackets are statements of an increase or a decrease

Activated targets (14):
- HCRT (hypocretin neuropeptide precursor): ExTRI2; PMID 31375626
- THBS1 (thrombospondin 1): ExTRI2; PMID 28174297
- F11R (F11 receptor): ExTRI2 (2 up, 0 down); PMID 25751651
- OXT (oxytocin/neurophysin I prepropeptide): ExTRI2; PMID 19224563
- STC1 (stanniocalcin 1): ExTRI2; PMID 11927399
- MAP1LC3A (microtubule associated protein 1 light chain 3 alpha): ExTRI2; PMID 23798385
- DCN (decorin): ExTRI2; PMID 28798237
- DHFR (dihydrofolate reductase): ExTRI2; PMID 12115734
- TP53 (tumor protein p53): GEREDB; PMID 19224563
- VEGFA (vascular endothelial growth factor A): ExTRI2, NTNU Curated (5 up, 0 down); PMID 10611347, 11423976
- FTH1 (ferritin heavy chain 1): ExTRI2; PMID 33980305
- BECN1 (beclin 1): ExTRI2 (6 up, 0 down); PMID 28174297, 23798385, 23989617
- TFEB (transcription factor EB): ExTRI2; PMID 28798237
- ST20 (suppressor of tumorigenicity 20): ExTRI2; PMID 18510848

Repressed targets (9):
- MSL1 (MSL complex subunit 1): ExTRI2; PMID 28609438
- PRL (prolactin): ExTRI2; PMID 24391757
- USP29 (ubiquitin specific peptidase 29): ExTRI2; PMID 30335829
- ACLY (ATP citrate lyase): ExTRI2; PMID 34048454
- OXTR (oxytocin receptor): ExTRI2 (0 up, 2 down); PMID 30106994
- MSL3 (MSL complex subunit 3): ExTRI2; PMID 28609438
- CTNNB1 (catenin beta 1): ExTRI2; PMID 20064927
- MIR1246 (microRNA 1246): ExTRI2; PMID 33898106
- PPP1R15A (protein phosphatase 1 regulatory subunit 15A): ExTRI2; PMID 15674324

Targets with no sign in the literature, given a positive sign by the database's default rules (8):
- CDC25B (cell division cycle 25B): ExTRI2; PMID 15908796
- MYOG (myogenin): ExTRI2; PMID 15893971
- NPM1 (nucleophosmin 1): ExTRI2; PMID 15389539
- IDH1 (isocitrate dehydrogenase (NADP(+)) 1): ExTRI2; PMID 34048454
- CDKN1A (cyclin dependent kinase inhibitor 1A): ExTRI2; PMID 15389539
- FASN (fatty acid synthase): ExTRI2; PMID 34048454
- HMGCR (3-hydroxy-3-methylglutaryl-CoA reductase): ExTRI2; PMID 34048454
- ZIM2 (zinc finger imprinted 2): ExTRI2; PMID 10708526
